1-deoxy-D-xylulose 5-phosphate biosynthesis in Brucella canis (strain ATCC 23365 / NCTC 10854 / RM-666)

Class: Metabolic intermediate biosynthesis

Sub-pathway: 1-deoxy-D-xylulose 5-phosphate from D-glyceraldehyde 3-phosphate and pyruvate
Step 1 of 1: 1-deoxy-D-xylulose-5-phosphate synthase, gene dxs (BCAN_A0440), UniProt A9M8W0, EC 2.2.1.7
  D-glyceraldehyde 3-phosphate + pyruvate + H(+) = 1-deoxy-D-xylulose 5-phosphate + CO2 [RHEA:12605]
  Cofactors: Mg(2+), thiamine diphosphate
  Evidence for the pathway: by sequence model
